L-Arginyl-protein
KEGG compound C16739
Also called: N-Terminal L-arginyl-[protein]

[Properties]
  Formula: C8H16N5O3R(C2H2NOR)n

[Reactions]
  L-Arginyl-tRNA(Arg) + Protein <=> tRNA(Arg) + L-Arginyl-protein (R03862, EC 2.3.2.8)
  L-Leucyl-tRNA + L-Arginyl-protein <=> tRNA(Leu) + L-Leucyl-L-arginyl-protein (R11444, EC 2.3.2.6)

[Comment]
  Generic compound in reaction hierarchy

[Cross-references]
  PubChem: 96023263
